Organism: Macaca mulatta (Rhesus macaque)

Member: Steroid 17-alpha-hydroxylase/17,20 lyase, gene CYP17A1, UniProt Q8HYM9, EC 1.14.14.19, 1.14.14.32
  a C21-steroid + reduced [NADPH--hemoprotein reductase] + O2 => a 17alpha-hydroxy-C21-steroid + oxidized [NADPH--hemoprotein reductase] + H2O + H(+) [RHEA:65760]
  progesterone + reduced [NADPH--hemoprotein reductase] + O2 => 17alpha-hydroxyprogesterone + oxidized [NADPH--hemoprotein reductase] + H2O + H(+) [RHEA:46308]
  pregnenolone + reduced [NADPH--hemoprotein reductase] + O2 => 17alpha-hydroxypregnenolone + oxidized [NADPH--hemoprotein reductase] + H2O + H(+) [RHEA:50236]
  17alpha-hydroxyprogesterone + reduced [NADPH--hemoprotein reductase] + O2 => androst-4-ene-3,17-dione + acetate + oxidized [NADPH--hemoprotein reductase] + H2O + 2 H(+) [RHEA:14753]
  17alpha-hydroxyprogesterone + reduced [NADPH--hemoprotein reductase] + O2 => 16alpha,17alpha-dihydroxyprogesterone + oxidized [NADPH--hemoprotein reductase] + H2O + H(+) [RHEA:53216]
  16alpha,17alpha-dihydroxyprogesterone + reduced [NADPH--hemoprotein reductase] + O2 => 6beta,16alpha,17alpha-trihydroxyprogesterone + oxidized [NADPH--hemoprotein reductase] + H2O + H(+) [RHEA:53220]
  17alpha-hydroxypregnenolone + reduced [NADPH--hemoprotein reductase] + O2 => 3beta-hydroxyandrost-5-en-17-one + acetate + oxidized [NADPH--hemoprotein reductase] + H2O + 2 H(+) [RHEA:50244]
  16alpha,17alpha-dihydroxypregnenolone + reduced [NADPH--hemoprotein reductase] + O2 => 3beta,16alpha-dihydroxy-androst-5-en-17-one + acetate + oxidized [NADPH--hemoprotein reductase] + H2O + 2 H(+) [RHEA:53224]
  3beta-hydroxyandrost-5-en-17-one + reduced [NADPH--hemoprotein reductase] + O2 => 3beta,16alpha-dihydroxy-androst-5-en-17-one + oxidized [NADPH--hemoprotein reductase] + H2O + H(+) [RHEA:47220]
  androst-4-ene-3,17-dione + reduced [NADPH--hemoprotein reductase] + O2 => 16alpha-hydroxyandrost-4-ene-3,17-dione + oxidized [NADPH--hemoprotein reductase] + H2O + H(+) [RHEA:53228]
  Cofactors: heme
  Regulation: Regulated predominantly by intracellular cAMP levels. The 17,20-lyase activity is stimulated by cytochrome b5, which acts as an allosteric effector increasing the Vmax of the lyase activity.
  Location: Endoplasmic reticulum membrane. Microsome membrane
  Function: A cytochrome P450 monooxygenase involved in corticoid and androgen biosynthesis. Catalyzes 17-alpha hydroxylation of C21 steroids, which is common for both pathways. A second oxidative step, required only for androgen synthesis, involves an acyl-carbon cleavage. The 17-alpha hydroxy intermediates, as part of adrenal glucocorticoids biosynthesis pathway, are precursors of cortisol. Hydroxylates steroid hormones, pregnenolone and progesterone to form 17-alpha hydroxy metabolites, followed by the cleavage of the C17-C20 bond to form C19 steroids, dehydroepiandrosterone (DHEA) and androstenedione. Has 16-alpha hydroxylase activity. Catalyzes 16-alpha hydroxylation of 17-alpha hydroxy pregnenolone, followed by the cleavage of the C17-C20 bond to form 16-alpha-hydroxy DHEA. Also 16-alpha hydroxylates androgens, relevant for estriol synthesis. Mechanistically, uses molecular oxygen inserting one oxygen atom into a substrate, and reducing the second into a water molecule, with two electrons provided by NADPH via cytochrome P450 reductase (CPR; NADPH-ferrihemoprotein reductase).
  Evidence for the pathway: by similarity

Pathway: glucocorticoid biosynthesis (steroid biosynthesis) in Macaca mulatta (Rhesus macaque).
